Target: IL12RB2+IL6ST
Organism: Homo sapiens
Identifier: complex of P40189_Q99665

Regulation collected from pathway and interaction resources:
1. EBI3+IL12A complex acts on IL12RB2+IL6ST [CellPhoneDB, ICELLNET; PMID 22306691, 25919641]

Intercellular roles and location: cell surface, extracellular, plasma membrane transmembrane, receptor, transmembrane